Organism: Prochlorococcus marinus (strain MIT 9312)

Sub-pathway: heme O from protoheme
Step 1 of 1: Protoheme IX farnesyltransferase, gene ctaB (PMT9312_0447), UniProt Q31C87, EC 2.5.1.141
  heme b + (2E,6E)-farnesyl diphosphate + H2O = Fe(II)-heme o + diphosphate [RHEA:28070]
  Location: Cell inner membrane; Multi-pass membrane protein
  Function: Converts heme B (protoheme IX) to heme O by substitution of the vinyl group on carbon 2 of heme B porphyrin ring with a hydroxyethyl farnesyl side group.
  Evidence for the pathway: by sequence model

Pathway: heme O biosynthesis (porphyrin-containing compound metabolism) in Prochlorococcus marinus (strain MIT 9312).
